RASGRF1: pathway-derived functional interactions
Reactome functional interaction network. Organism: Homo sapiens.

- RASGRF1 acts on [activation, catalysis] HRAS, KRAS, NRAS.
- RASGRF1 acts on [activation] RAC1.
- RASGRF1 acts on and is acted on by [activation, same reaction] CDK4.
- RASGRF1 is acted on by [activation] NGF, NTRK1.
- RASGRF1 is functionally linked, without direction, to [same complex, same reaction] CALM3.
- RASGRF1 is functionally linked, without direction, to [same complex, shared input] ACTN2, CAMK2A, CAMK2B, DLG1, DLG2, DLG3, DLG4, GRIN1, GRIN2B, LRRC7, NEFL, YWHAH.
- RASGRF1 is functionally linked, without direction, to [same complex] RASGRF2.
- RASGRF1 is functionally linked, without direction, to [same reaction] MAPK3, MNAT1.
- RASGRF1 is inhibited by (-) [inhibition] CDC42.